CueR2 - Shewanellaceae
Shewanellaceae, RegPrecise 3

Biological process: Copper resistance
Effector: Copper ion, (Cu+)
Regulator family: MerR
Regulator type: Transcription factor
Regulation mode: activator
Genomes: Shewanella frigidimarina NCIMB 400 (2 genes); Shewanella putrefaciens CN-32 (2 genes); Shewanella loihica PV-4 (2 genes)
Most common sites: ACATGGGTGTAAGACATAGGT, AGCTGTGTGTTACACACAGAG, ACCTGTGTCTAACACACAGGT

Regulated gene orthologs, most conserved first:
- cueR2 (Copper-responsive transcriptional regulator, MerR family): 3 of 3 genomes (Sfri_0211, Sputcn32_0271, Shew_3819)
- copA (Lead, cadmium, zinc and mercury transporting ATPase (EC 3.6.3.3) (EC 3.6.3.5); Copper-translocating P-type ATPase (EC 3.6.3.4)): 3 of 3 genomes (Sfri_0212, Sputcn32_0270, Shew_3818)
